Pathway: NAD(+) biosynthesis
Organism: Salmonella heidelberg (strain SL476)

Class: Cofactor biosynthesis

Sub-pathway: NAD(+) from deamido-NAD(+) (ammonia route)
Step 1 of 1: NH(3)-dependent NAD(+) synthetase, gene nadE (SeHA_C1439), UniProt B4TGE8, EC 6.3.1.5
  deamido-NAD(+) + NH4(+) + ATP = AMP + diphosphate + NAD(+) + H(+) [RHEA:21188]
  Function: Catalyzes the ATP-dependent amidation of deamido-NAD to form NAD. Uses ammonia as a nitrogen source.
  Evidence for the pathway: by sequence model

Sub-pathway: nicotinate D-ribonucleotide from nicotinate
Step 1 of 1: Nicotinate phosphoribosyltransferase, gene pncB (SeHA_C1106), UniProt B4TDS5, EC 6.3.4.21
  5-phospho-alpha-D-ribose 1-diphosphate + nicotinate + ATP + H2O = nicotinate beta-D-ribonucleotide + ADP + phosphate + diphosphate [RHEA:36163]
  Evidence for the pathway: by sequence model

Sub-pathway: quinolinate from iminoaspartate
Step 1 of 1: Quinolinate synthase, gene nadA (SeHA_C0883), UniProt B4TC11, EC 2.5.1.72
  iminosuccinate + dihydroxyacetone phosphate => quinolinate + phosphate + 2 H2O + H(+) [RHEA:25888]
  Cofactors: [4Fe-4S] cluster
  Location: Cytoplasm
  Function: Catalyzes the condensation of iminoaspartate with dihydroxyacetone phosphate to form quinolinate.
  Evidence for the pathway: by sequence model
